chromium hexavalent ion (part 4 of 8)
Homo sapiens, Comparative Toxicogenomics Database, MeSH C074702

- LCK protein affects the reaction [chromium hexavalent ion results in increased expression of IL6 mRNA] (PMID 17078813)
- Luteolin inhibits the reaction [chromium hexavalent ion results in increased secretion of IL6 protein] (PMID 25448439)
- [sodium bichromate results in decreased susceptibility to chromium hexavalent ion] which results in increased expression of IL6 mRNA (PMID 31152816)
- [sodium bichromate results in decreased susceptibility to chromium hexavalent ion] which results in increased expression of IL6 protein (PMID 31152816)
- [zinc chromate results in increased abundance of chromium hexavalent ion] which results in increased expression of IL6 mRNA (PMID 38479592)
- [zinc chromate results in increased abundance of chromium hexavalent ion] which results in decreased expression of INCENP mRNA (PMID 38479592)
- [zinc chromate results in increased abundance of chromium hexavalent ion] which results in decreased expression of INTS3 mRNA (PMID 38479592)
- [zinc chromate results in increased abundance of chromium hexavalent ion] which results in decreased expression of IQGAP3 mRNA (PMID 38479592)
- [zinc chromate results in increased abundance of chromium hexavalent ion] which results in decreased expression of IQSEC1 mRNA (PMID 38479592)
- [zinc chromate results in increased abundance of chromium hexavalent ion] which results in increased expression of IRAK2 mRNA (PMID 38479592)
- AG 1879 inhibits the reaction [chromium hexavalent ion results in increased expression of IRF7 mRNA] (PMID 19994902)
- STAT1 protein affects the reaction [chromium hexavalent ion results in increased expression of IRF7 mRNA] (PMID 19994902)
- MIR143 inhibits the reaction [chromium hexavalent ion results in increased expression of IRS1 protein] (PMID 23748240)
- [zinc chromate results in increased abundance of chromium hexavalent ion] which results in decreased expression of ISG15 mRNA (PMID 38479592)
- [zinc chromate results in increased abundance of chromium hexavalent ion] which results in increased expression of ITGA2 mRNA (PMID 38479592)
- [zinc chromate results in increased abundance of chromium hexavalent ion] which results in decreased expression of ITPR3 mRNA (PMID 38479592)
- [zinc chromate results in increased abundance of chromium hexavalent ion] which results in decreased expression of ITPRIPL1 mRNA (PMID 38479592)
- [zinc chromate results in increased abundance of chromium hexavalent ion] which results in decreased expression of JMJD4 mRNA (PMID 38479592)
- [zinc chromate results in increased abundance of chromium hexavalent ion] which results in increased expression of JMY mRNA (PMID 38479592)
- [zinc chromate results in increased abundance of chromium hexavalent ion] which results in decreased expression of JPH2 mRNA (PMID 38479592)
- [zinc chromate results in increased abundance of chromium hexavalent ion] which results in increased expression of KHDC4 mRNA (PMID 38479592)
- [zinc chromate results in increased abundance of chromium hexavalent ion] which results in decreased expression of KHK mRNA (PMID 38479592)
- [zinc chromate results in increased abundance of chromium hexavalent ion] which results in decreased expression of KIF11 mRNA (PMID 38479592)
- [zinc chromate results in increased abundance of chromium hexavalent ion] which results in decreased expression of KIF14 mRNA (PMID 38479592)
- [zinc chromate results in increased abundance of chromium hexavalent ion] which results in decreased expression of KIF18B mRNA (PMID 38479592)
- [zinc chromate results in increased abundance of chromium hexavalent ion] which results in increased expression of KIF1B mRNA (PMID 35101437)
- [zinc chromate results in increased abundance of chromium hexavalent ion] which results in decreased expression of KIF20B mRNA (PMID 38479592)
- [zinc chromate results in increased abundance of chromium hexavalent ion] which results in decreased expression of KIF22 mRNA (PMID 38479592)
- [zinc chromate results in increased abundance of chromium hexavalent ion] which results in decreased expression of KIF2C mRNA (PMID 38479592)
- [zinc chromate results in increased abundance of chromium hexavalent ion] which results in decreased expression of KIF4A mRNA (PMID 38479592)
- [zinc chromate results in increased abundance of chromium hexavalent ion] which results in decreased expression of KIFC1 mRNA (PMID 38479592)
- [zinc chromate results in increased abundance of chromium hexavalent ion] which results in decreased expression of KIRREL3 mRNA (PMID 38479592)
- [zinc chromate results in increased abundance of chromium hexavalent ion] which results in increased expression of KITLG mRNA (PMID 38479592)
- [zinc chromate results in increased abundance of chromium hexavalent ion] which results in decreased expression of KLF2 mRNA (PMID 38479592)
- [zinc chromate results in increased abundance of chromium hexavalent ion] which results in increased expression of KLF9 mRNA (PMID 38479592)
- [zinc chromate results in increased abundance of chromium hexavalent ion] which results in decreased expression of KLHL29 mRNA (PMID 38479592)
- [zinc chromate results in increased abundance of chromium hexavalent ion] which results in decreased expression of KNSTRN mRNA (PMID 38479592)
- [zinc chromate results in increased abundance of chromium hexavalent ion] which results in decreased expression of KPNA2 mRNA (PMID 38479592)
- [zinc chromate results in increased abundance of chromium hexavalent ion] which results in decreased expression of KRT34 mRNA (PMID 38479592)
- [zinc chromate results in increased abundance of chromium hexavalent ion] which results in decreased expression of KRT81 mRNA (PMID 38479592)
- [zinc chromate results in increased abundance of chromium hexavalent ion] which results in decreased expression of KRT83 mRNA (PMID 38479592)
- [zinc chromate results in increased abundance of chromium hexavalent ion] which results in decreased expression of KRTAP2-3 mRNA (PMID 38479592)
- [zinc chromate results in increased abundance of chromium hexavalent ion] which results in increased expression of KYNU mRNA (PMID 38479592)
- [zinc chromate results in increased abundance of chromium hexavalent ion] which results in increased expression of LAPTM5 mRNA (PMID 38479592)
- LCK protein affects the reaction [chromium hexavalent ion results in increased phosphorylation of STAT3 protein alternative form] (PMID 17078813)
- MPC1 protein inhibits the reaction [chromium hexavalent ion results in increased expression of LDHA protein] (PMID 38992767)
- [zinc chromate results in increased abundance of chromium hexavalent ion] which results in decreased expression of LIG1 mRNA (PMID 38479592)
- [zinc chromate results in increased abundance of chromium hexavalent ion] which results in increased expression of LIG4 mRNA (PMID 38479592)
- [zinc chromate results in increased abundance of chromium hexavalent ion] which results in decreased expression of LIMK1 mRNA (PMID 38479592)
- [zinc chromate results in increased abundance of chromium hexavalent ion] which results in decreased expression of LIMS2 mRNA (PMID 38479592)
- [zinc chromate results in increased abundance of chromium hexavalent ion] which results in increased expression of LINC02585 mRNA (PMID 38479592)
- [zinc chromate results in increased abundance of chromium hexavalent ion] which results in increased expression of LINC-PINT mRNA (PMID 38479592)
- [zinc chromate results in increased abundance of chromium hexavalent ion] which results in decreased expression of LMNB1 mRNA (PMID 38479592)
- [zinc chromate results in increased abundance of chromium hexavalent ion] which results in decreased expression of LMNB2 mRNA (PMID 38479592)
- [zinc chromate results in increased abundance of chromium hexavalent ion] which results in decreased expression of LMO4 mRNA (PMID 38479592)
- [zinc chromate results in increased abundance of chromium hexavalent ion] which results in decreased expression of LMOD1 mRNA (PMID 38479592)
- [zinc chromate results in increased abundance of chromium hexavalent ion] which results in decreased expression of LOXL4 mRNA (PMID 38479592)
- [zinc chromate results in increased abundance of chromium hexavalent ion] which results in increased expression of LRATD1 mRNA (PMID 38479592)
- [zinc chromate results in increased abundance of chromium hexavalent ion] which results in increased expression of LRIG3 mRNA (PMID 38479592)
- [zinc chromate results in increased abundance of chromium hexavalent ion] which results in decreased expression of LRRC20 mRNA (PMID 38479592)
- [zinc chromate results in increased abundance of chromium hexavalent ion] which results in decreased expression of LRRC28 mRNA (PMID 38479592)
- [zinc chromate results in increased abundance of chromium hexavalent ion] which results in increased expression of LRRC32 mRNA (PMID 38479592)
- [zinc chromate results in increased abundance of chromium hexavalent ion] which results in decreased expression of LSM2 mRNA (PMID 38479592)
- [zinc chromate results in increased abundance of chromium hexavalent ion] which results in decreased expression of LSR mRNA (PMID 38479592)
- [zinc chromate results in increased abundance of chromium hexavalent ion] which results in decreased expression of LSS mRNA (PMID 38479592)
- [zinc chromate results in increased abundance of chromium hexavalent ion] which results in increased expression of LUM mRNA (PMID 38479592)
- [zinc chromate results in increased abundance of chromium hexavalent ion] which results in increased expression of LY96 mRNA (PMID 38479592)
- [zinc chromate results in increased abundance of chromium hexavalent ion] which results in decreased expression of MAD1L1 mRNA (PMID 38479592)
- [zinc chromate results in increased abundance of chromium hexavalent ion] which results in decreased expression of MAD2L2 mRNA (PMID 38479592)
- [zinc chromate results in increased abundance of chromium hexavalent ion] which results in decreased expression of MAGI2 mRNA (PMID 38479592)
- chromium hexavalent ion inhibits the reaction [TXN protein binds to MAP3K5 protein] (PMID 19703554)
- chromium hexavalent ion inhibits the reaction [Nickel results in increased phosphorylation of MAPK1 protein] (PMID 19403854)
- Luteolin inhibits the reaction [chromium hexavalent ion results in increased phosphorylation of MAPK1 protein] (PMID 25448439)
- chromium hexavalent ion inhibits the reaction [Nickel results in increased phosphorylation of MAPK3 protein] (PMID 19403854)
- Luteolin inhibits the reaction [chromium hexavalent ion results in increased phosphorylation of MAPK3 protein] (PMID 25448439)
- 4-amino-5-(4-methylphenyl)-7-(tert-butyl)pyrazolo(3,4-d)pyrimidine analog inhibits the reaction [chromium hexavalent ion results in increased activity of MAPK8 protein] (PMID 12902192)
- Acetylcysteine inhibits the reaction [chromium hexavalent ion results in increased activity of MAPK8 protein] (PMID 12902192)
- [zinc chromate results in increased abundance of chromium hexavalent ion] which results in increased expression of MASP1 mRNA (PMID 38479592)
- [zinc chromate results in increased abundance of chromium hexavalent ion] which results in decreased expression of MAVS mRNA (PMID 38479592)
- [zinc chromate results in increased abundance of chromium hexavalent ion] which results in decreased expression of MBD3 mRNA (PMID 38479592)
- [zinc chromate results in increased abundance of chromium hexavalent ion] which results in increased expression of MBNL2 mRNA (PMID 38479592)
- [zinc chromate results in increased abundance of chromium hexavalent ion] which results in decreased expression of MBOAT1 mRNA (PMID 38479592)
- [zinc chromate results in increased abundance of chromium hexavalent ion] which results in decreased expression of MCM10 mRNA (PMID 38479592)
- [zinc chromate results in increased abundance of chromium hexavalent ion] which results in decreased expression of MCM2 mRNA (PMID 38479592)
- [zinc chromate results in increased abundance of chromium hexavalent ion] which results in decreased expression of MCM3 mRNA (PMID 38479592)
- [zinc chromate results in increased abundance of chromium hexavalent ion] which results in decreased expression of MCM4 mRNA (PMID 38479592)
- [zinc chromate results in increased abundance of chromium hexavalent ion] which results in decreased expression of MCM5 mRNA (PMID 38479592)
- [zinc chromate results in increased abundance of chromium hexavalent ion] which results in decreased expression of MCM6 mRNA (PMID 38479592)
- [zinc chromate results in increased abundance of chromium hexavalent ion] which results in decreased expression of MCM7 mRNA (PMID 38479592)
- [zinc chromate results in increased abundance of chromium hexavalent ion] which results in decreased expression of MCM8 mRNA (PMID 38479592)
- [zinc chromate results in increased abundance of chromium hexavalent ion] which results in decreased expression of MELK mRNA (PMID 38479592)
- METTL3 results in increased susceptibility to chromium hexavalent ion (PMID 35201342)
- [zinc chromate results in increased abundance of chromium hexavalent ion] which results in decreased expression of MEX3D mRNA (PMID 38479592)
- [zinc chromate results in increased abundance of chromium hexavalent ion] which results in decreased expression of MGMT mRNA (PMID 38479592)
- [zinc chromate results in increased abundance of chromium hexavalent ion] which results in decreased expression of MICALL1 mRNA (PMID 38479592)
- [zinc chromate results in increased abundance of chromium hexavalent ion] which results in decreased expression of MIR1231 mRNA (PMID 35101437)
- [zinc chromate results in increased abundance of chromium hexavalent ion] which affects the expression of MIR1243 mRNA (PMID 35101437)
- [zinc chromate results in increased abundance of chromium hexavalent ion] which results in decreased expression of MIR1252 mRNA (PMID 35101437)
- [zinc chromate results in increased abundance of chromium hexavalent ion] which results in decreased expression of MIR1261 mRNA (PMID 35101437)
- [zinc chromate results in increased abundance of chromium hexavalent ion] which results in decreased expression of MIR1266 mRNA (PMID 35101437)
- [zinc chromate results in increased abundance of chromium hexavalent ion] which results in decreased expression of MIR1268A mRNA (PMID 35101437)
- [zinc chromate results in increased abundance of chromium hexavalent ion] which results in increased expression of MIR1275 mRNA (PMID 35101437)
- [zinc chromate results in increased abundance of chromium hexavalent ion] which results in decreased expression of MIR1276 mRNA (PMID 35101437)
- [zinc chromate results in increased abundance of chromium hexavalent ion] which results in decreased expression of MIR1281 mRNA (PMID 35101437)
- [zinc chromate results in increased abundance of chromium hexavalent ion] which results in decreased expression of MIR1283-1 mRNA (PMID 35101437)
- [zinc chromate results in increased abundance of chromium hexavalent ion] which results in decreased expression of MIR1285-1 mRNA (PMID 35101437)
- [zinc chromate results in increased abundance of chromium hexavalent ion] which results in decreased expression of MIR1285-2 mRNA (PMID 35101437)
- [zinc chromate results in increased abundance of chromium hexavalent ion] which affects the expression of MIR1288 mRNA (PMID 35101437)
- [zinc chromate results in increased abundance of chromium hexavalent ion] which results in decreased expression of MIR129-1 mRNA (PMID 35101437)
- [zinc chromate results in increased abundance of chromium hexavalent ion] which results in decreased expression of MIR129-2 mRNA (PMID 35101437)
- [zinc chromate results in increased abundance of chromium hexavalent ion] which results in decreased expression of MIR1293 mRNA (PMID 35101437)
- [zinc chromate results in increased abundance of chromium hexavalent ion] which results in decreased expression of MIR1305 mRNA (PMID 35101437)
- [zinc chromate results in increased abundance of chromium hexavalent ion] which results in decreased expression of MIR135B mRNA (PMID 35101437)
- [zinc chromate results in increased abundance of chromium hexavalent ion] which results in increased expression of MIR141 mRNA (PMID 35101437)
- MIR143 affects the susceptibility to chromium hexavalent ion (PMID 23748240)
- MIR143 inhibits the reaction [chromium hexavalent ion results in increased localization of RELA protein] (PMID 23748240)
- [zinc chromate results in increased abundance of chromium hexavalent ion] which results in decreased expression of MIR153-2 mRNA (PMID 35101437)
- [zinc chromate results in increased abundance of chromium hexavalent ion] which results in decreased expression of MIR1538 mRNA (PMID 35101437)
- [zinc chromate results in increased abundance of chromium hexavalent ion] which results in decreased expression of MIR184 mRNA (PMID 35101437)
- [zinc chromate results in increased abundance of chromium hexavalent ion] which results in increased expression of MIR190B mRNA (PMID 35101437)
- [zinc chromate results in increased abundance of chromium hexavalent ion] which results in decreased expression of MIR1910 mRNA (PMID 35101437)
- [zinc chromate results in increased abundance of chromium hexavalent ion] which results in increased expression of MIR1913 mRNA (PMID 35101437)
- [zinc chromate results in increased abundance of chromium hexavalent ion] which results in increased expression of MIR194-1 mRNA (PMID 35101437)
- [zinc chromate results in increased abundance of chromium hexavalent ion] which results in increased expression of MIR194-2 mRNA (PMID 35101437)
- [zinc chromate results in increased abundance of chromium hexavalent ion] which results in increased expression of MIR195 mRNA (PMID 35101437)
- [zinc chromate results in increased abundance of chromium hexavalent ion] which results in increased expression of MIR200A mRNA (PMID 35101437)
- [zinc chromate results in increased abundance of chromium hexavalent ion] which results in increased expression of MIR200B mRNA (PMID 35101437)
- [zinc chromate results in increased abundance of chromium hexavalent ion] which results in increased expression of MIR200C mRNA (PMID 35101437)
- Acetylcysteine inhibits the reaction [chromium hexavalent ion results in increased expression of MIR21 mRNA] (PMID 27323401)
- chromium hexavalent ion promotes the reaction [STAT3 protein binds to MIR21 promoter] (PMID 27323401)
- MIR21 mRNA affects the reaction [chromium hexavalent ion results in decreased expression of PDCD4 protein] (PMID 27323401)
- MIR21 mRNA results in increased susceptibility to chromium hexavalent ion (PMID 27344173)
- Quercetin inhibits the reaction [chromium hexavalent ion results in increased expression of MIR21 mRNA] (PMID 27344173, 28881718)
- STAT3 protein affects the reaction [chromium hexavalent ion results in increased expression of MIR21 mRNA] (PMID 27323401)
- [zinc chromate results in increased abundance of chromium hexavalent ion] which results in increased expression of MIR210 mRNA (PMID 35101437)
- [zinc chromate results in increased abundance of chromium hexavalent ion] which results in increased expression of MIR211 mRNA (PMID 35101437)
- [zinc chromate results in increased abundance of chromium hexavalent ion] which results in increased expression of MIR215 mRNA (PMID 35101437)
- [zinc chromate results in increased abundance of chromium hexavalent ion] which results in increased expression of MIR216B mRNA (PMID 35101437)
- [zinc chromate results in increased abundance of chromium hexavalent ion] which results in decreased expression of MIR218-2 mRNA (PMID 35101437)
- [zinc chromate results in increased abundance of chromium hexavalent ion] which results in decreased expression of MIR2278 mRNA (PMID 35101437)
- [zinc chromate results in increased abundance of chromium hexavalent ion] which results in increased expression of MIR2681 mRNA (PMID 35101437)
- [zinc chromate results in increased abundance of chromium hexavalent ion] which results in increased expression of MIR302D mRNA (PMID 35101437)
- [zinc chromate results in increased abundance of chromium hexavalent ion] which results in increased expression of MIR3118-1 mRNA (PMID 35101437)
- [zinc chromate results in increased abundance of chromium hexavalent ion] which results in increased expression of MIR3118-2 mRNA (PMID 35101437)
- [zinc chromate results in increased abundance of chromium hexavalent ion] which results in increased expression of MIR3118-3 mRNA (PMID 35101437)
- [zinc chromate results in increased abundance of chromium hexavalent ion] which results in increased expression of MIR3118-4 mRNA (PMID 35101437)
- [zinc chromate results in increased abundance of chromium hexavalent ion] which affects the expression of MIR3125 mRNA (PMID 35101437)
- [zinc chromate results in increased abundance of chromium hexavalent ion] which results in decreased expression of MIR3129 mRNA (PMID 35101437)
- [zinc chromate results in increased abundance of chromium hexavalent ion] which results in decreased expression of MIR3133 mRNA (PMID 35101437)
- [zinc chromate results in increased abundance of chromium hexavalent ion] which affects the expression of MIR3135A mRNA (PMID 35101437)
- [zinc chromate results in increased abundance of chromium hexavalent ion] which results in decreased expression of MIR3139 mRNA (PMID 35101437)
- [zinc chromate results in increased abundance of chromium hexavalent ion] which affects the expression of MIR3142 mRNA (PMID 35101437)
- [zinc chromate results in increased abundance of chromium hexavalent ion] which results in decreased expression of MIR3157 mRNA (PMID 35101437)
- [zinc chromate results in increased abundance of chromium hexavalent ion] which results in decreased expression of MIR3174 mRNA (PMID 35101437)
- [zinc chromate results in increased abundance of chromium hexavalent ion] which results in decreased expression of MIR3187 mRNA (PMID 35101437)
- [zinc chromate results in increased abundance of chromium hexavalent ion] which affects the expression of MIR3193 mRNA (PMID 35101437)
- [zinc chromate results in increased abundance of chromium hexavalent ion] which results in increased expression of MIR3195 mRNA (PMID 35101437)
- [zinc chromate results in increased abundance of chromium hexavalent ion] which results in decreased expression of MIR3614 mRNA (PMID 35101437)
- [zinc chromate results in increased abundance of chromium hexavalent ion] which results in decreased expression of MIR3616 mRNA (PMID 35101437)
- [zinc chromate results in increased abundance of chromium hexavalent ion] which results in increased expression of MIR3655 mRNA (PMID 35101437)
- [zinc chromate results in increased abundance of chromium hexavalent ion] which affects the expression of MIR3657 mRNA (PMID 35101437)
- [zinc chromate results in increased abundance of chromium hexavalent ion] which results in decreased expression of MIR365B mRNA (PMID 35101437)
- [zinc chromate results in increased abundance of chromium hexavalent ion] which results in decreased expression of MIR3662 mRNA (PMID 35101437)
- [zinc chromate results in increased abundance of chromium hexavalent ion] which results in increased expression of MIR3665 mRNA (PMID 35101437)
- [zinc chromate results in increased abundance of chromium hexavalent ion] which results in decreased expression of MIR3672 mRNA (PMID 35101437)
- [zinc chromate results in increased abundance of chromium hexavalent ion] which results in increased expression of MIR3689F mRNA (PMID 35101437)
- [zinc chromate results in increased abundance of chromium hexavalent ion] which results in increased expression of MIR375 mRNA (PMID 35101437)
- [zinc chromate results in increased abundance of chromium hexavalent ion] which results in decreased expression of MIR3916 mRNA (PMID 35101437)
- [zinc chromate results in increased abundance of chromium hexavalent ion] which results in decreased expression of MIR3920 mRNA (PMID 35101437)
- [zinc chromate results in increased abundance of chromium hexavalent ion] which results in decreased expression of MIR4284 mRNA (PMID 35101437)
- [zinc chromate results in increased abundance of chromium hexavalent ion] which results in increased expression of MIR4289 mRNA (PMID 35101437)
- [zinc chromate results in increased abundance of chromium hexavalent ion] which results in increased expression of MIR4429 mRNA (PMID 35101437)
- [zinc chromate results in increased abundance of chromium hexavalent ion] which affects the expression of MIR4436B1 mRNA (PMID 35101437)
- [zinc chromate results in increased abundance of chromium hexavalent ion] which affects the expression of MIR4436B2 mRNA (PMID 35101437)
- [zinc chromate results in increased abundance of chromium hexavalent ion] which results in increased expression of MIR4439 mRNA (PMID 35101437)
- [zinc chromate results in increased abundance of chromium hexavalent ion] which results in decreased expression of MIR4440 mRNA (PMID 35101437)
- [zinc chromate results in increased abundance of chromium hexavalent ion] which results in decreased expression of MIR4443 mRNA (PMID 35101437)
- [zinc chromate results in increased abundance of chromium hexavalent ion] which affects the expression of MIR4446 mRNA (PMID 35101437)
- [zinc chromate results in increased abundance of chromium hexavalent ion] which results in increased expression of MIR4448 mRNA (PMID 35101437)
- [zinc chromate results in increased abundance of chromium hexavalent ion] which results in decreased expression of MIR4449 mRNA (PMID 35101437)
- [zinc chromate results in increased abundance of chromium hexavalent ion] which results in decreased expression of MIR4451 mRNA (PMID 35101437)
- [zinc chromate results in increased abundance of chromium hexavalent ion] which results in decreased expression of MIR4454 mRNA (PMID 35101437)
- [zinc chromate results in increased abundance of chromium hexavalent ion] which results in decreased expression of MIR4472-2 mRNA (PMID 35101437)
- [zinc chromate results in increased abundance of chromium hexavalent ion] which affects the expression of MIR4479 mRNA (PMID 35101437)
- [zinc chromate results in increased abundance of chromium hexavalent ion] which results in decreased expression of MIR4497 mRNA (PMID 35101437)
- [zinc chromate results in increased abundance of chromium hexavalent ion] which results in decreased expression of MIR4521 mRNA (PMID 35101437)
- [zinc chromate results in increased abundance of chromium hexavalent ion] which affects the expression of MIR4522 mRNA (PMID 35101437)
- [zinc chromate results in increased abundance of chromium hexavalent ion] which results in increased expression of MIR4642 mRNA (PMID 35101437)
- [zinc chromate results in increased abundance of chromium hexavalent ion] which results in increased expression of MIR4653 mRNA (PMID 35101437)
- [zinc chromate results in increased abundance of chromium hexavalent ion] which results in increased expression of MIR4676 mRNA (PMID 35101437)
- [zinc chromate results in increased abundance of chromium hexavalent ion] which results in decreased expression of MIR4682 mRNA (PMID 35101437)
- [zinc chromate results in increased abundance of chromium hexavalent ion] which results in increased expression of MIR4687 mRNA (PMID 35101437)
- [zinc chromate results in increased abundance of chromium hexavalent ion] which results in decreased expression of MIR4694 mRNA (PMID 35101437)
